3-O-{beta-D-galactosyl-(1->3)-[6-O-sulfo-N-acetyl-beta-D-glucosaminyl-(1->6)]-N-acetyl-alpha-D-galactosaminyl}-L-threonyl-[protein] + UDP-alpha-D-galactose = 3-O-{beta-D-galactosyl-(1->3)-[beta-D-galactosyl-(1->4)-6-O-sulfo-N-acetyl-beta-D-glucosaminyl-(1->6)]-N-acetyl-alpha-D-galactosaminyl}-L-threonyl-[protein] + UDP + H(+)
Rhea reaction RHEA:67872

Left side:
- 3-O-{beta-D-galactosyl-(1->3)-[6-O-sulfo-N-acetyl-beta-D-glucosaminyl-(1->6)]-N-acetyl-alpha-D-galactosaminyl}-L-threonyl-[protein]: GENERIC:17370; reactive part O(3)-{beta-D-galactosyl-(1->3)-[6-O-sulfo-N-acetyl-beta-D-glucosaminyl-(1->6)]-N-acetyl-alpha-D-galactosaminyl}-L-threonine residue (CHEBI:176493)
- UDP-alpha-D-galactose [UDP-α-D-galactose(2−)]: CHEBI:66914; formula C15H22N2O17P2, charge -2; SMILES O=c1ccn([C@@H]2O[C@H](COP(=O)([O-])OP(=O)([O-])O[C@H]3O[C@H](CO)[C@H](O)[C@H](O)[C@H]3O)[C@@H](O)[C@H]2O)c(=O)[nH]1
Right side:
- 3-O-{beta-D-galactosyl-(1->3)-[beta-D-galactosyl-(1->4)-6-O-sulfo-N-acetyl-beta-D-glucosaminyl-(1->6)]-N-acetyl-alpha-D-galactosaminyl}-L-threonyl-[protein]: GENERIC:17397; reactive part O(3)-{beta-D-galactosyl-(1->3)-[beta-D-galactosyl-(1->4)-6-O-sulfo-N-acetyl-beta-D-glucosaminyl-(1->6)]-N-acetyl-alpha-D-galactosaminyl}-L-threonine residue (CHEBI:176634)
- UDP [UDP(3−)]: CHEBI:58223; formula C9H11N2O12P2, charge -3; SMILES O=c1ccn([C@@H]2O[C@H](COP(=O)([O-])OP(=O)([O-])[O-])[C@@H](O)[C@H]2O)c(=O)[nH]1
- H(+) [hydron]: CHEBI:15378; formula H, charge 1; SMILES [H+]
Reaction SMILES (left to right): *N[C@H](C(*)=O)[C@@H](C)O[C@H]1O[C@H](CO[C@]2([H])O[C@H](COS(=O)(=O)[O-])[C@@H](O)[C@H](O)[C@H]2NC(C)=O)[C@H](O)[C@H](O[C@@H]2O[C@H](CO)[C@H](O)[C@H](O)[C@H]2O)[C@H]1NC(C)=O.O=C1C=CN([C@@H]2O[C@H](COP(=O)([O-])OP(=O)([O-])O[C@H]3O[C@H](CO)[C@H](O)[C@H](O)[C@H]3O)[C@@H](O)[C@H]2O)C(=O)N1>>*N[C@H](C(*)=O)[C@@H](C)O[C@H]1O[C@H](CO[C@]2([H])O[C@H](COS(=O)(=O)[O-])[C@@H](O[C@@H]3O[C@H](CO)[C@H](O)[C@H](O)[C@H]3O)[C@H](O)[C@H]2NC(C)=O)[C@H](O)[C@H](O[C@@H]2O[C@H](CO)[C@H](O)[C@H](O)[C@H]2O)[C@H]1NC(C)=O.O=C1C=CN([C@@H]2O[C@H](COP(=O)([O-])OP(=O)([O-])[O-])[C@@H](O)[C@H]2O)C(=O)N1.[H+]
Status: approved, chemically balanced.

Enzymes curated in Swiss-Prot (4 proteins, 4 organisms):
- Cricetulus griseus (Chinese hamster) (Cricetulus barabensis griseus): B4GALT4, Beta-1,4-galactosyltransferase 4 (Q80WN7; physiological direction left-to-right; by similarity)
- Homo sapiens (Human): B4GALT4, Beta-1,4-galactosyltransferase 4 (O60513; physiological direction left-to-right; curator inference; PMID:12511560)
- Mus musculus (Mouse): B4galt4, Beta-1,4-galactosyltransferase 4 (Q9JJ04; physiological direction left-to-right; by similarity)
- Rattus norvegicus (Rat): B4galt4, Beta-1,4-galactosyltransferase 4 (Q66HH1; physiological direction left-to-right; by similarity)

Literature: PMID:12511560, PMID:12714507
